Vitamin B6 (pyridoxine) biosynthesis in Acetobacter pomorum
Subsystem of Ankrah2021 - Genome scale metabolic model of Drosophila gut microbe Acetobacter pomorum (BioModels MODEL2002040003), a genome-scale metabolic model of Acetobacter pomorum. It holds 7 reactions and 6 genes.

1. Erythrose 4-phosphate dehydrogenase (E4PD), EC 1.2.1.12, 1.2.1.72
   D-Erythrose 4-phosphate + H2O + Nicotinamide adenine dinucleotide => 4-Phospho-D-erythronate + 2 H+ + Nicotinamide adenine dinucleotide - reduced  (cytoplasm)
   Genes: ApDm4_1849

2. Erythronate 4-phosphate (4per) dehydrogenase (PERD), EC 1.1.1.290
   4-Phospho-D-erythronate + Nicotinamide adenine dinucleotide <=> H+ + Nicotinamide adenine dinucleotide - reduced + 2-Oxo-3-hydroxy-4-phosphobutanoate  (cytoplasm)

3. O-Phospho-4-hydroxy-L-threonine:2-oxoglutarate aminotransferase (OHPBAT), EC 2.6.1.52
   L-Glutamate + 2-Oxo-3-hydroxy-4-phosphobutanoate <=> 2-Oxoglutarate + O-Phospho-4-hydroxy-L-threonine  (cytoplasm)
   Genes: ApDm4_1865

4. Pyridoxine 5'-phosphate synthase (PDX5PS), EC 2.6.99.2
   1-deoxy-D-xylulose 5-phosphate + Nicotinamide adenine dinucleotide + O-Phospho-4-hydroxy-L-threonine => CO2 + 2 H2O + H+ + Nicotinamide adenine dinucleotide - reduced + Pyridoxine 5-phosphate + Phosphate  (cytoplasm)
   Genes: ApDm4_2126 and ApDm4_2125

5. Pyridoxine 5'-phosphate oxidase (PDX5POi), EC 1.4.3.5
   O2 + Pyridoxine 5-phosphate => Hydrogen peroxide + Pyridoxal 5-phosphate  (cytoplasm)
   Genes: fig.65959.10.peg.2047

6. 4-Hydroxy-L-threonine synthase (4HTHRS), EC 4.2.3.1
   H2O + O-Phospho-4-hydroxy-L-threonine => 4-Hydroxy-L-threonine + Phosphate  (cytoplasm)
   Genes: ApDm4_1607

7. Pyridoxamine 5'-phosphate oxidase (PYAM5PO), EC 1.4.3.5
   H2O + O2 + Pyridoxamine 5-phosphate => Hydrogen peroxide + Ammonium + Pyridoxal 5-phosphate  (cytoplasm)
   Genes: fig.65959.10.peg.2047

Genes: ApDm4_2126, ApDm4_2125, ApDm4_1849, ApDm4_1865, ApDm4_1607, fig.65959.10.peg.2047